RHEA:49128: N-acetyl-demethylphosphinothricin P-methyltransferase

Enzyme classification: EC 2.1.1.326, N-acetyl-demethylphosphinothricin P-methyltransferase
Equation: N-acetyl-demethyl-L-phosphinothricin + AH2 + 2 S-adenosyl-L-methionine = N-acetyl-L-phosphinothricin + 5'-deoxyadenosine + L-methionine + A + S-adenosyl-L-homocysteine + 2 H(+)
Participants:
- N-acetyl-demethyl-L-phosphinothricin [N-Acetyldemethylphosphinothricinate (2-)]: CHEBI:86401; formula C6H10NO5P, charge -2; SMILES CC(=O)N[C@@H](CC[PH](=O)[O-])C(=O)[O-]
- AH2 [hydrogen donor]: CHEBI:17499; formula H2R, charge 0; SMILES [H]*[H]
- 2 x S-adenosyl-L-methionine [S-adenosyl-L-methionine zwitterion]: CHEBI:59789; formula C15H23N6O5S, charge 1; SMILES C[S+](CC[C@H]([NH3+])C(=O)[O-])C[C@H]1O[C@@H](n2cnc3c(N)ncnc32)[C@H](O)[C@@H]1O
- N-acetyl-L-phosphinothricin [N-acetyl-L-phosphinothricin(2−)]: CHEBI:90940; formula C7H12NO5P, charge -2; SMILES CC(=O)N[C@@H](CCP(C)(=O)[O-])C(=O)[O-]
- 5'-deoxyadenosine: CHEBI:17319; formula C10H13N5O3, charge 0; SMILES C[C@H]1O[C@@H](n2cnc3c(N)ncnc32)[C@H](O)[C@@H]1O
- L-methionine [L-methionine zwitterion]: CHEBI:57844; formula C5H11NO2S, charge 0; SMILES CSCC[C@H]([NH3+])C(=O)[O-]
- A [hydrogen acceptor]: CHEBI:13193; formula R, charge 0; SMILES *
- S-adenosyl-L-homocysteine [S-adenosyl-L-homocysteine zwitterion]: CHEBI:57856; formula C14H20N6O5S, charge 0; SMILES Nc1ncnc2c1ncn2[C@@H]1O[C@H](CSCC[C@H]([NH3+])C(=O)[O-])[C@@H](O)[C@H]1O
- 2 x H(+) [hydron]: CHEBI:15378; formula H, charge 1; SMILES [H+]
Reaction SMILES (left to right): CC(=O)N[C@@H](CC[PH](=O)[O-])C(=O)[O-].[H]*[H].C[S+](CC[C@H]([NH3+])C(=O)[O-])C[C@H]1O[C@@H](N2C=NC3=C2N=CN=C3N)[C@H](O)[C@@H]1O.C[S+](CC[C@H]([NH3+])C(=O)[O-])C[C@H]1O[C@@H](N2C=NC3=C2N=CN=C3N)[C@H](O)[C@@H]1O>>CC(=O)N[C@@H](CCP(C)(=O)[O-])C(=O)[O-].C[C@H]1O[C@@H](N2C=NC3=C(N)N=CN=C32)[C@H](O)[C@@H]1O.CSCC[C@H]([NH3+])C(=O)[O-].*.NC1=NC=NC2=C1N=CN2[C@@H]1O[C@H](CSCC[C@H]([NH3+])C(=O)[O-])[C@@H](O)[C@H]1O.[H+].[H+]
Status: approved, chemically balanced.
Cross-references: MetaCyc RXN-17199
Comment: Multi-step reaction: RHEA:76295 + RHEA:81891 + RHEA:76471

Literature: PMID:1624380, PMID:25224746, PMID:21950770, PMID:7789803, PMID:25594737
